phf21ab (ZFIN:ZDB-GENE-030131-6456)
GO-CAM causal activity model. Organism: Danio rerio.

Annotated activities:
- phf21ab acts causally upstream of or within face development [PMID 22770980]